LYR 71
Homo sapiens, Comparative Toxicogenomics Database, MeSH C530478

LYR 71 results in decreased expression of protein:
- MMP9 (PMID 18985009)

LYR 71 results in decreased expression of protein modified form:
- STAT3 (PMID 18985009)

LYR 71 results in decreased phosphorylation of protein:
- STAT3 (PMID 18985009)

Interactions in context:
- LYR 71 inhibits the reaction [CCL5 protein promotes the reaction [EP300 protein binds to MMP9 promoter]] (PMID 18985009)
- LYR 71 inhibits the reaction [CCL5 protein promotes the reaction [STAT3 protein binds to MMP9 promoter]] (PMID 18985009)
- LYR 71 inhibits the reaction [CCL5 protein results in increased expression of and results in increased activity of MMP9 protein] (PMID 18985009)
- LYR 71 inhibits the reaction [CCL5 protein results in increased expression of MMP9 mRNA] (PMID 18985009)
- LYR 71 inhibits the reaction [CCL5 protein results in increased expression of STAT3 protein modified form] (PMID 18985009)

Effects on cell and tissue processes:
- LYR 71 inhibits the reaction [CCL5 protein results in increased histone H3 acetylation], in Mammary Glands, Human, Cell Line, Tumor (PMID 18985009)
- LYR 71 inhibits the reaction [CCL5 protein results in increased positive regulation of cell migration], in Mammary Glands, Human, Cell Line, Tumor (PMID 18985009)
- LYR 71 inhibits the reaction [CCL5 protein results in increased positive regulation of histone H4 acetylation], in Mammary Glands, Human, Cell Line, Tumor (PMID 18985009)
